One lipid class (a kind of alpha-N-glycoloylneuraminosyl-(2->3)-beta-D-galactosyl-(1->3)-N-acetyl-beta-D-galactosaminyl-(1->4)-[N-acetyl-alpha-neuraminosyl-(2->3)]-beta-D-galactosyl-(1->4)-beta-D-glucosyl-(11')-ceramide(2-)), from SwissLipids.
SMILES: [C@@]1(O[C@H]2[C@H]([C@H](O[C@H]([C@@H]2O)O[C@@H]3[C@H](O[C@@H](OC[C@@H]([C@@H](CCCCCCCCCCCCCCC)O)NC(=O)*)[C@@H]([C@H]3O)O)CO)CO)O[C@H]4[C@@H]([C@H]([C@@H](O)[C@H](O4)CO)O[C@@H]5O[C@@H]([C@@H]([C@@H]([C@H]5O)O[C@]6(O[C@]([C@@H]([C@H](C6)O)NC(CO)=O)([C@@H]([C@@H](CO)O)O)[H])C([O-])=O)O)CO)NC(C)=O)(O[C@]([C@H](NC(=O)C)[C@H](C1)O)([C@@H]([C@H](O)CO)O)[H])C([O-])=O

Name of this entry: Ganglioside GD1a(NeuGc/NeuAc)(d18:0).